Curated chemical-gene interactions, Comparative Toxicogenomics Database
Organism: Cavia porcellus

Interactions in context:
- EDN1 protein results in increased secretion of the compound (PMID 12056553)

Compound: Thromboxane A2 (MeSH D013928)
